MNXR163577: ent-cassa-12,15-diene,[reduced NADPH---hemoprotein reductase]:oxygen oxidoreductase (ent-3beta-hydroxycassa-12,15-dien-2-one forming)

Reaction: ent-cassa-12,15-diene + 3 [Reduced NADPH---hemoprotein reductase] + 3 O2 = 3 [Oxidized NADPH---hemoprotein reductase] + ent-3beta-hydroxycassa-12,15-dien-2-one + 4 H2O
Not balanced or not checked.
Compounds:
- ent-cassa-12,15-diene (MNXM1107104; chebi:50060), C20H32, charge 0, SMILES C=CC1=CC[C@@H]2[C@H](CC[C@@H]3C(C)(C)CCC[C@@]23C)[C@@H]1C
- [Reduced NADPH---hemoprotein reductase] (MNXM728239; keggC:C03024)
- O2 (MNXM735438; chebi:15379), O2, charge 0, SMILES O=O
- [Oxidized NADPH---hemoprotein reductase] (MNXM729103; keggC:C03161)
- ent-3beta-hydroxycassa-12,15-dien-2-one (MNXM745664; chebi:138970), C20H30O2, charge 0, SMILES C=CC1=CC[C@@H]2[C@H](CC[C@@H]3C(C)(C)[C@H](O)C(=O)C[C@@]23C)[C@@H]1C
- H2O (WATER; mnx:WATER), H2O, charge 0, SMILES [H]O[H]
EC numbers: 1.14.14.69 (ent-cassadiene hydroxylase)

The same reaction in each source database:
- KEGG R11981 (ent-cassa-12,15-diene,[reduced NADPH---hemoprotein reductase]:oxygen oxidoreductase (ent-3beta-hydroxycassa-12,15-dien-2-one forming)): ent-Cassa-12,15-diene + 3 [Reduced NADPH---hemoprotein reductase] + 3 Oxygen <=> ent-3beta-Hydroxycassa-12,15-dien-2-one + 3 [Oxidized NADPH---hemoprotein reductase] + 4 H2O
